MNXR201551: reaction in the MetaNetX namespace

Reaction: chlorate (MNXM1108150) [side 1] + 2 Na(+) (MNXM27) [side 1] = chlorate (MNXM1108150) [side 2] + 2 Na(+) (MNXM27) [side 2]
Mass and charge balanced. Transport between compartments.
Compounds:
- chlorate (MNXM1108150; chebi:49709), ClO3, charge -1, SMILES [O-][Cl+2]([O-])[O-]
- Na(+) (MNXM27; chebi:29101), Na, charge 1, SMILES [Na+]

The same reaction in each source database:
- Rhea 71211: chlorate(out) + 2 Na(+)(out) = chlorate(in) + 2 Na(+)(in)
